CCL7: innate immunity interactions
Curated in InnateDB. Organism: Homo sapiens.

- CCBP2 interacts with CCL7 (physical association). competition binding, ovary cell line, PMID 9405404
- CCL7 interacts with BCL6 (physical association; CCL7 dna). chromatin immunoprecipitation assay, epithelial cell of lung, lung adenocarcinoma cell line, PMID 21801248
- CCL7 interacts with CCR2 (physical association). competition binding, kidney cell line, PMID 8530354; competition binding, kidney cell line, PMID 7759884; competition binding, kidney cell line, PMID 9115216; biochemical, PMID 9312096; experimental interaction detection, PMID 8530354; biochemical, PMID 9336350; biochemical, PMID 9195948
- CCL7 interacts with CCR3 (physical association). experimental interaction detection, PMID 10733106; competition binding, eosinophil, acute myeloid leukemia cell line, PMID 8642344
- CCL7 interacts with Ccbp2 (physical association). competition binding, ovary cell line, PMID 9139699
- CCL7 interacts with Cxcr3 (physical association). competition binding, pre-B cell, PMID 10556837
- CCL7 interacts with Darc (physical association). competition binding, endothelial cell line, PMID 13679391
- CCL7 interacts with MMP2 (physical association). two hybrid, PMID 10947989; affinity chromatography technology, PMID 10947989
- CCL7 interacts with NR3C1 (physical association; CCL7 dna). anti bait coimmunoprecipitation, epithelial cell, bronchial epithelial cell line, PMID 21148795
- CCL7 interacts with STAT6 (physical association; CCL7 dna). chromatin immunoprecipitation assay, epithelial cell of lung, lung adenocarcinoma cell line, PMID 21801248
- CCR1 interacts with CCL7 (physical association). biochemical, PMID 9336350; competition binding, kidney cell line, PMID 7545673; competition binding, pro-B cell, peripheral blood, PMID 12381680; competition binding, kidney cell line, PMID 8530354; experimental interaction detection, PMID 8530354; biochemical, PMID 7545673
- CCR5 interacts with CCL7 (physical association). biochemical, PMID 10477718; competition binding, epithelial cell, ovary, PMID 10477718
- CCR5 physically interacts with CCL7 (physical interaction). competition binding, ovary cell line, PMID 10477718
- CCRL1 interacts with CCL7 (physical association). biochemical, PMID 10734104; competition binding, precursor B cell, PMID 10734104
- CTNNB1 interacts with CCL7 (physical association). electrophoretic mobility supershift assay, epithelial cell, colorectal adenocarcinoma cell line, PMID 11118053
- Cleavage reaction involving MMP12 and CCL7 (protein cleavage; MMP12 as enzyme, CCL7 as enzyme target). protease assay, PMID 18660381